MNXR160944: Phospholipase A2 (22:6(4Z,7Z,10Z,13Z,16Z,19Z)/18:3(9Z,12Z,15Z)) (phosphatidylethanolamine)

Reaction: 1-22:6(4Z,7Z,10Z,13Z,16Z,19Z)-2-lysophosphatidylethanolamine + (9Z,12Z,15Z)-octadecatrienoate = Phosphatidylethanolamine(22:6(4Z,7Z,10Z,13Z,16Z,19Z)/18:3(9Z,12Z,15Z)) + H2O
Not balanced or not checked.

The same reaction in each source database:
- BiGG PLA2PE_DHA_ALNA_c (Phospholipase A2 (22:6(4Z,7Z,10Z,13Z,16Z,19Z)/18:3(9Z,12Z,15Z)) (phosphatidylethanolamine)): H+ + Alpha-Linolenic acid, C18:3, n-3 + 1-22:6(4Z,7Z,10Z,13Z,16Z,19Z)-2-lysophosphatidylethanolamine = H2O H2O + Phosphatidylethanolamine(22:6(4Z,7Z,10Z,13Z,16Z,19Z)/18:3(9Z,12Z,15Z))
